The NEAT-domain containing methaemoglobin heme sequestration (N-MHS) Family (TC 8.A.43)

Transporter Classification Database family. Class 8: Accessory Factors Involved in Transport; subclass 8.A: Auxiliary transport proteins. Superfamily: NEAT/Basigin Chaparone (NBC) Superfamily.

Surface or secreted proteins with NEA-Transporter (NEAT) domains play a central role in haem acquisition and trafficking across the cell envelope of Gram-positive bacteria, and many are chaparone proteins (Ellis-Guardiola et al. 2020). Group A Streptococcus (GAS), a β-haemolytic human pathogen, expresses a NEAT protein, Shr, which binds several haemoproteins and extracellular matrix (ECM) components. Shr is a complex, membrane-anchored protein, with a unique N-terminal domain (NTD) and two NEAT domains separated by a central leucine-rich repeat region. Ouattara et al. (2010) carried out analyses of the functional domains in Shr. They showed that Shr obtains haem in solution and reduces the haem iron. Both of the constituent NEAT domains of Shr are responsible for binding haem, although they are missing a critical tyrosine residue found in the ligand-binding pockets of other haem-binding NEAT domains. A region within the Shr NTD interacts with methaemoglobin. Shr NEAT domains, however, do not contribute significantly to the binding of methaemoglobin but mediate binding to the ECM components fibronectin and laminin. A protein fragment containing the NTD plus the first NEAT domain was found to be sufficient to sequester haem directly from methaemoglobin. Correlating these in vitro findings to in vivo biological function, mutant analysis established the role of Shr in GAS growth with methaemoglobin as a sole source of iron, and indicates that at least one NEAT domain is necessary for the utilization of methaemoglobin. Outtara et al. (2010) suggested that Shr is the prototype of a new group of NEAT composite proteins involved in haem uptake found in Pyogenic streptococci and Clostridium novyi.

The hemolytic Group A Streptococcus (GAS) possesses the Shr protein which as noted above, participates in iron acquisition by obtaining heme from host hemoglobin and delivering it to the adjacent receptor on the surface, Shp. Heme is then conveyed to the SiaABC proteins (TC# 3.A.1.14.10) for transport across the membrane. Using rapid kinetic studies, Ouattara et al. (2013) investigated the role of the two heme binding NEAT modules of Shr. Stopped-flow analysis showed that holoNEAT1 quickly delivered heme to apoShp. HoloNEAT2 did not exhibit such activity; only little and slow transfer of heme from NEAT2 to apoShp was seen, suggesting that Shr NEAT domains have distinctive roles in heme transport. HoloNEAT1 also provided heme to apoNEAT2 by a fast and reversible process, the first transfer observed between isolated NEAT domains of the same receptor. Sequence alignment revealed that Shr NEAT domains belong to two families of NEAT domains that are conserved in Shr orthologs from several species. Based on the heme transfer kinetics, Shr proteins may modulate heme uptake according to heme availability by a mechanism where NEAT1 facilitates fast heme delivery to Shp, whereas NEAT2 serves as a temporary storage for heme on the bacterial surface (Ouattara et al., 2013).

Toll-like receptors (TLRs) control immune functions. Vidya et al. 2017 reviewed their significance, function, regulation and expression patterns. The tripartite TLRs are type I integral transmembrane receptors that are involved in recognition and conveying of pathogens to the immune system. These paralogs are located on cell surfaces or within endosomes. The TLRs are found to be functionally involved in the recognition of self and non-self-antigens, maturation of DCs and initiation of antigen-specific adaptive immune responses as they bridge innate and adaptive immunity. They also play a role in immunotherapy and vaccination. Signals generated by TLRs are transduced through NFkappaB signaling and MAP kinases to recruit pro-inflammatory cytokines and co-stimulatory molecules, which promote inflammatory responses. The excess production of these cytokines leads to grave systemic disorders like tumor growth and autoimmune disorders (Vidya et al. 2017).